Relations of Homo sapiens BAGE3 in Comparative Toxicogenomics Database, through Pathway Commons

BAGE3 is affected by aflatoxin B1 [PMID 27153756]; valproic acid [PMID 29154799].